Pathway: XMP biosynthesis via de novo pathway
Organism: Bifidobacterium longum (strain NCC 2705)

Class: Purine metabolism

Sub-pathway: XMP from IMP
Step 1 of 1: Inosine-5'-monophosphate dehydrogenase, gene guaB (BL1722), UniProt Q8G3N6, EC 1.1.1.205
  IMP + NAD(+) + H2O = XMP + NADH + H(+) [RHEA:11708]
  Cofactors: K(+)
  Regulation: Mycophenolic acid (MPA) is a non-competitive inhibitor that prevents formation of the closed enzyme conformation by binding to the same site as the amobile flap. In contrast, mizoribine monophosphate (MZP) is a competitive inhibitor that induces the closed conformation. MPA is a potent inhibitor of mammalian IMPDHs but a poor inhibitor of the bacterial enzymes. MZP is a more potent inhibitor of bacterial IMPDH.
  Function: Catalyzes the conversion of inosine 5'-phosphate (IMP) to xanthosine 5'-phosphate (XMP), the first committed and rate-limiting step in the de novo synthesis of guanine nucleotides, and therefore plays an important role in the regulation of cell growth.
  Evidence for the pathway: by sequence model
